MNXR180242: rxn1024_m

Reaction: 3-geranyl-4-hydroxybenzoate + H2O = 3-Polyprenyl-4,5-dihydroxybenzoate
Not balanced or not checked.

The same reaction in each source database:
- ModelSEED rxn32955 (rxn1024_m): H2O + 4-Hydroxy-3-polyprenylbenzoate = 2 H+ + 3-Polyprenyl-4,5-dihydroxybenzoate
